L-threonine degradation via oxydo-reductase pathway in Escherichia fergusonii (strain ATCC 35469 / DSM 13698 / CCUG 18766 / IAM 14443 / JCM 21226 / LMG 7866 / NBRC 102419 / NCTC 12128 / CDC 0568-73)

Class: Amino-acid degradation

Sub-pathway: glycine from L-threonine
Step 1 of 2: L-threonine 3-dehydrogenase, gene tdh (EFER_3906), UniProt B7LVH6, EC 1.1.1.103
  L-threonine + NAD(+) = (2S)-2-amino-3-oxobutanoate + NADH + H(+) [RHEA:13161]
  Cofactors: Zn(2+)
  Location: Cytoplasm
  Function: Catalyzes the NAD(+)-dependent oxidation of L-threonine to 2-amino-3-ketobutyrate.
  Evidence for the pathway: by sequence model
